Reaction: ATP + H2O <-> NH3 + ITP (SABIO-RK)
Pathways: Nitrogen metabolism
KEGG Reaction: R00088